L-asparagine biosynthesis in Streptococcus pneumoniae (strain ATCC 700669 / Spain 23F-1)

Class: Amino-acid biosynthesis

Sub-pathway: L-asparagine from L-aspartate (ammonia route)
Step 1 of 1: Aspartate--ammonia ligase, gene asnA (SPN23F19910), UniProt B8ZNX6, EC 6.3.1.1
  L-aspartate + NH4(+) + ATP = L-asparagine + AMP + diphosphate + H(+) [RHEA:11372]
  Location: Cytoplasm
  Evidence for the pathway: by sequence model
